Organism: Escherichia coli O157:H7

Member: Phosphogluconate dehydratase, gene edd (Z2903), UniProt P0ADF7, EC 4.2.1.12
  6-phospho-D-gluconate = 2-dehydro-3-deoxy-6-phospho-D-gluconate + H2O [RHEA:17277]
  Cofactors: [4Fe-4S] cluster
  Evidence for the pathway: by sequence model

Pathway: Entner-Doudoroff pathway (carbohydrate metabolism) in Escherichia coli O157:H7.
